Pathway figure: Canonical Wnt signalling pathway
Paper: Targeting leukemia stem cells: which pathways drive self-renewal activity in T-cell acute lymphoblastic leukemia?. M. Belmonte, et al. Curr Oncol. 2016 Feb;23(1):34-41. PMC4754058, F2

Caption: The canonical Wnt signalling pathway. (A) To activate the canonical Wnt signalling pathway, Wnt ligands bind the Frizzled and Lrp5/6 receptors and promote the stabilization of β-catenin after the recruitment and destruction of axin\APC\GSK3 complex. The activated β-catenin enters into the nucleus and induces the expression of Wnt target genes. APC = adenomatous polyposis coli; GSK3 = glycogen synthase kinase 3; PP2A = protein phosphatase 2A; GPB = GSK3 binding protein; CBP = CREB binding protein; Tcf = T-cell–specific transcription factor. (B) In the absence of Wnt ligands, the axin\APC\GSK3 complex leads to the proteasomal degradation of β-catenin after phosphorylation mediated by casein kinase 1α (CK1α). DKK = Dickkopf Wnt signalling pathway inhibitor; P = Phosphoryl group.
